Basic components of the NOTCH signaling pathway
Regulation of germ line stem cell homeostasis. T.X. Garcia, et al. Anim Reprod. ;12(1):35-45. PMC5341791, F4

Basic components of the NOTCH signaling pathway. Ligands of the JAGGED and DELTA-like families interact with NOTCH family receptors on an adjacent cell. Receptor-ligand interaction releases the NOTCH intracellular domain (NICD), which translocates to the nucleus, where it forms a complex with the RBPJ protein. This leads to the transcriptional activation of Notch target genes (Hey/Hes). Hey/Hes proteins are transcriptional repressors.
